MNXR132501: kynurenine--oxoglutarate transaminase

Reaction: Unknown + 4-(2-aminophenyl)-2,4-dioxobutanoate = 2-Oxovaline + L-kynurenine
Not balanced or not checked.
Compounds:
- Unknown (MNXM1104963; sabiorkM:7)
- 4-(2-aminophenyl)-2,4-dioxobutanoate (MNXM466; chebi:58147), C10H8NO4, charge -1, SMILES NC1=C(C(=O)CC(=O)C(=O)[O-])C=CC=C1
- 2-Oxovaline (MNXM166005; sabiorkM:29655)
- L-kynurenine (MNXM733142; chebi:57959), C10H12N2O3, charge 0, SMILES NC1=CC=CC=C1C(=O)C[C@H]([NH3+])C(=O)[O-]
EC numbers: 2.6.1.7 (kynurenine--oxoglutarate transaminase)

The same reaction in each source database:
- SABIO-RK 13963: L-Kynurenine + 2-Oxovaline = Unknown + 4-(2-Aminophenyl)-2,4-dioxobutanoate
